Tetrahydronaphthalenes
Homo sapiens, Comparative Toxicogenomics Database, MeSH D013764

Tetrahydronaphthalenes results in decreased activity of protein:
- CYP11B1, CYP11B2, CYP17A1, CYP19A1 (PMID 15743198)
